Triprolidine
Bos taurus, Comparative Toxicogenomics Database, MeSH D014311

Interactions in context:
- Triprolidine binds to and results in decreased activity of HRH1 protein (PMID 12669185, 15159029, 3728201)
- Triprolidine inhibits the reaction [Histamine results in increased activity of HRH1 protein] (PMID 12669185)
- Triprolidine inhibits the reaction [histaprodifen results in increased activity of HRH1 protein] (PMID 12669185)
- Triprolidine inhibits the reaction [methylhistaprodifen results in increased activity of HRH1 protein] (PMID 12669185)
- Triprolidine inhibits the reaction [Pyrilamine binds to HRH1 protein] (PMID 15159029, 6869119)
